MNXR185491: reaction in the MetaNetX namespace

Reaction: diclofenac + Reduced flavin + O2 = 4'-hydroxydiclofenac + Flavin + H2O
Not balanced or not checked.
Compounds:
- diclofenac (MNXM155315; chebi:47381), C14H11Cl2NO2, charge 0, SMILES O=C(O)CC1=CC=CC=C1NC1=C(Cl)C=CC=C1Cl
- Reduced flavin (MNXM728242; seedM:cpd21035), C12H11N4O2*, charge 0, SMILES [*]N1C2=CC(C)=C(C)C=C2NC2C(=O)NC(=O)N=C21
- O2 (MNXM735438; chebi:15379), O2, charge 0, SMILES O=O
- 4'-hydroxydiclofenac (MNXM37021; chebi:59613), C14H11Cl2NO3, charge 0, SMILES O=C(O)CC1=CC=CC=C1NC1=C(Cl)C=C(O)C=C1Cl
- Flavin (MNXM729101; seedM:cpd11630), C12H9N4O2*, charge 0, SMILES [*]N1C2=CC(C)=C(C)C=C2N=C2C(=O)NC(=O)N=C21
- H2O (WATER; mnx:WATER), H2O, charge 0, SMILES [H]O[H]

The same reaction in each source database:
- ModelSEED rxn44024: O2 + Diclofenac + Reduced flavin = H2O + H+ + Flavin + (o-(2,6-dichloro-4-hydroxyanilino)phenyl)acetic acid
